Cell cycle phases and two examples of independent core pathways in the G1 stage
A New View of Pathway-Driven Drug Resistance in Tumor Proliferation. Ruth Nussinov, et al. Trends Pharmacol Sci. ;38(5):427-437. PMC5403593, F2

An overview of the cell cycle phases and two examples of independent core pathways in the G1 stage. The first core pathway involves the MAPK (Raf/MEK/ERK) and PI3K/Akt/mTOR pathways, and the second core pathway encompasses Hippo (YAP1) and WNT (β-catenin, or other pathways that lead to the expression (or activation) of Myc such as Notch, Hedgehog, etc.). Both of core pathways are parallel. At the G1→S restriction point, ERK and YAP1 regulate the post-mitosis G1 phase (G1-pm), whereas PI3K and β-catenin regulate the pre-synthesis G1 phase (G1-ps). ERK and YAP1, and PI3K and β-catenin, correspond to each other because they act in the same cell cycle stage; MAPK and PI3K cell cycle actions are consecutive as are those of YAP1 and β-catenin.

Automatic matches of the figure's words to Homo sapiens gene names (unchecked): YAP1, CTNNB1, GIP
